Phosphatidylinositol and phosphatidic acid transport by PITPNC1 (response to PLD) (Human)
GO-CAM causal activity model. Organism: Homo sapiens.
Gene products: PITPNC1, PLD1

Activities:
1. D-type glycerophospholipase activity, enabled by PLD1 [direct assay: PMID 25936805]
   1,2-diacyl-sn-glycero-3-phosphocholine (located in plasma membrane) + water => 1,2-diacyl-sn-glycerol 3-phosphate(2-) (located in plasma membrane) + choline (located in plasma membrane) [PMID 22822086, PMID 25936805]
   occurs in: plasma membrane [PMID 22822086]
   part of: small GTPase-mediated signal transduction [PMID 22822086]
2. phospholipid transfer activity, enabled by PITPNC1 [direct assay: PMID 22822086]
   1-phosphatidyl-1D-myo-inositol(1-) (located in endoplasmic reticulum membrane) + 1,2-diacyl-sn-glycerol 3-phosphate(2-) (located in plasma membrane) => 1-phosphatidyl-1D-myo-inositol(1-) (located in plasma membrane) + 1,2-diacyl-sn-glycerol 3-phosphate(2-) (located in endoplasmic reticulum membrane) [PMID 22822086]
   occurs in: endoplasmic reticulum-plasma membrane contact site [PMID 22822086]
   part of: 1-phosphatidyl-1D-myo-inositol 4,5-bisphosphate biosynthetic process (part of phospholipid transport) [PMID 22822086]